Organism: Schizosaccharomyces pombe 972h-
Assembly: Heterodimer

Components:
spt5 (Transcription elongation factor spt5, UniProt O13936), 1 copy
spt4 (Transcription elongation factor spt4, UniProt Q9P7K8), 1 copy

Evidence: biological system reconstruction evidence based on inference from background scientific knowledge used in manual assertion (ECO:0005547)
References: PMID 19460865

Complex: SPT4-SPT5 transcription elongation factor complex
Complex Portal accession: CPX-26406
Also called: Spt4-Spt5 heterodimer; 5,6-Dichloro-1-beta-D-ribofuranosylbenzimidazole sensitivity inducing factor complex; DRB sensitivity inducing factor complex; DSIF complex; Elongation Factor Spt4/5

An essential RNA polymerase II elongation factor which functions in the control of RNAP II processivity. Mediates both activation and inhibition of transcription elongation, and plays a role in pre-mRNA processing.

Gene Ontology: transcription elongation by RNA polymerase II (GO:0006368); DSIF complex (GO:0032044); single-stranded RNA binding (GO:0003727); nucleus (GO:0005634); DNA binding (GO:0003677)